Pathway figure: Different regulation of angiogenesis and vessel stability between VEGF and angiopoietin signaling, relating to regorafenib action
Paper: Molecular insight of regorafenib treatment for colorectal cancer. Hiroyuki Arai, et al. Cancer Treat Rev. ;81:101912-101912. PMC7491975, F2
Candidate Homo sapiens genes, from OCR of the figure and alias matching: CDH5, TIE1, SRC, RHOA
Candidate Mus musculus genes, from OCR of the figure and alias matching: Ang2, Cdh5, Tie1, Src, Rhoa

Caption: Both VEGF-VEGFR2 and ANG1-TIE2 pathways are pro-angiogenic. However, they have opposite effects on vascular stabilization. Specifically, VEGF-VEGFR2 signaling activates Src-dependent internalization of VE-cadherin. Therefore, it promotes the disruption of interendothelial adherens junctions. Meanwhile, ANG1-TIE2 signaling activates downstream RhoA and mDia limiting the access of Src to VEGFR2. As a consequence, it strengthens vasculature integrity. In tumors, ANG2 acts as an antagonist of ANG1-TIE2 pathway. Specifically, it prompts vessel destabilization and pericyte dropout. ANG2-TIE2 signaling induces angiogenesis in VEGF’s presence, while it leads to vessel regression in VEGF’s absence. TIE1 is an orphan receptor, interacting with TIE2. Regorafenib inhibits both VEGFR2 and TIE2.
